MNXR201911: reaction in the MetaNetX namespace

Reaction: D-arginine [side 1] + L-ornithine [side 2] = D-arginine [side 2] + L-ornithine [side 1]
Mass and charge balanced. Transport between compartments.
Compounds:
- D-arginine (MNXM1552; chebi:32689), C6H15N4O2, charge 1, SMILES NC(=[NH2+])NCCC[C@@H]([NH3+])C(=O)[O-]
- L-ornithine (MNXM741175; chebi:46911), C5H13N2O2, charge 1, SMILES [NH3+]CCC[C@H]([NH3+])C(=O)[O-]

The same reaction in each source database:
- Rhea 73475: D-arginine(in) + L-ornithine(out) = D-arginine(out) + L-ornithine(in)
